MNXR120851: cis-2,3-dihydrobiphenyl-2,3-diol dehydrogenase

Reaction: NADH + diphenyl ether 2,3-diol + H(+) = (1S,2S)-3-phenoxycyclohexa-3,5-diene-1,2-diol + NAD(+)
Mass and charge balanced.
Compounds:
- NADH (MNXM10; chebi:57945), C21H27N7O14P2, charge -2, SMILES NC(=O)C1=CN([C@@H]2O[C@H](COP(=O)([O-])OP(=O)([O-])OC[C@H]3O[C@@H](N4C=NC5=C4N=CN=C5N)[C@H](O)[C@@H]3O)[C@@H](O)[C@H]2O)C=CC1
- diphenyl ether 2,3-diol (MNXM164737; metacycM:CPD-18741), C12H10O3, charge 0, SMILES OC1=C(O)C(OC2=CC=CC=C2)=CC=C1
- H(+) (MNXM1; mnx:PROTON), H, charge 1, SMILES [H+]
- (1S,2S)-3-phenoxycyclohexa-3,5-diene-1,2-diol (MNXM163943; metacycM:CPD-18740), C12H12O3, charge 0, SMILES O[C@@H]1C(OC2=CC=CC=C2)=CC=C[C@@H]1O
- NAD(+) (MNXM8; chebi:57540), C21H26N7O14P2, charge -1, SMILES NC(=O)C1=CC=C[N+]([C@@H]2O[C@H](COP(=O)([O-])OP(=O)([O-])OC[C@H]3O[C@@H](N4C=NC5=C4N=CN=C5N)[C@H](O)[C@@H]3O)[C@@H](O)[C@H]2O)=C1
EC numbers: 1.3.1.56 (cis-2,3-dihydrobiphenyl-2,3-diol dehydrogenase)

The same reaction in each source database:
- MetaCyc RXN-17340: (1S,2S)-3-phenoxycyclohexa-3,5-diene-1,2-diol + NAD+ => diphenyl ether 2,3-diol + NADH + H+
- ModelSEED rxn43591: NAD + (1S,2S)-3-phenoxycyclohexa-3,5-diene-1,2-diol = NADH + H+ + diphenyl ether 2,3-diol
